MNXR116322: RXN-10102.c

Reaction: H(+) (MNXM1) + 2,5-dichloro-3-methyl-muconate (MNXM8043) = 2,5-dichloro-3-methyl-muconolactone (MNXM9773)
Mass and charge balanced.
Compounds:
- H(+) (MNXM1; mnx:PROTON), H, charge 1, SMILES [H+]
- 2,5-dichloro-3-methyl-muconate (MNXM8043; metacycM:CPD-10853), C7H4Cl2O4, charge -2, SMILES CC(/C=C(/Cl)C(=O)[O-])=C(\Cl)C(=O)[O-]
- 2,5-dichloro-3-methyl-muconolactone (MNXM9773; metacycM:CPD-10851), C7H5Cl2O4, charge -1, SMILES CC1=C(Cl)C(=O)OC1C(Cl)C(=O)[O-]
EC numbers: 5.5.1.7 (chloromuconate cycloisomerase)

The same reaction in each source database:
- MetaCyc RXN-10102: 2,5-dichloro-3-methyl-muconolactone <=> 2,5-dichloro-3-methyl-muconate + H+
- ModelSEED rxn20856 (RXN-10102.c): H+ + 2,5-dichloro-3-methyl-muconate = 2,5-dichloro-3-methyl-muconolactone
